MNXR181797: aldehyde dehydrogenase [NAD(P)+]

Reaction: decanoate + NADH = (R)-(+)-citronellal + NAD(+) + H2O
Not balanced or not checked.
Compounds:
- decanoate (MNXM1043; chebi:27689), C10H19O2, charge -1, SMILES CCCCCCCCCC(=O)[O-]
- NADH (MNXM10; chebi:57945), C21H27N7O14P2, charge -2, SMILES NC(=O)C1=CN([C@@H]2O[C@H](COP(=O)([O-])OP(=O)([O-])OC[C@H]3O[C@@H](N4C=NC5=C4N=CN=C5N)[C@H](O)[C@@H]3O)[C@@H](O)[C@H]2O)C=CC1
- (R)-(+)-citronellal (MNXM5387; chebi:299), C10H18O, charge 0, SMILES CC(C)=CCC[C@@H](C)CC=O
- NAD(+) (MNXM8; chebi:57540), C21H26N7O14P2, charge -1, SMILES NC(=O)C1=CC=C[N+]([C@@H]2O[C@H](COP(=O)([O-])OP(=O)([O-])OC[C@H]3O[C@@H](N4C=NC5=C4N=CN=C5N)[C@H](O)[C@@H]3O)[C@@H](O)[C@H]2O)=C1
- H2O (WATER; mnx:WATER), H2O, charge 0, SMILES [H]O[H]
EC numbers: 1.2.1.5 (aldehyde dehydrogenase [NAD(P)(+)])

The same reaction in each source database:
- ModelSEED rxn36480 (aldehyde dehydrogenase [NAD(P)+]; ALDEHYDE-DEHYDROGENASE-NADORNOP+-RXN.c.metaexp.CPD-12885_CPD-3617_NAD_NADH; ALDH; aldehyde:NAD(P)+ oxidoreductase): H2O + NAD + (R)-(+)-Citronellal = NADH + Decanoate
